MNXR157973: Galactosyltransferase LPS core synthesis galactosyl 1 3Hep1 heptosyl 1 3 heptosyl 1 5 kdo2 lipidA

Reaction: Galactosyl heptosyl heptosyl kdo2 lipidA + UDP = Heptosyl heptosyl kdo2 lipidA from pseudomonas + UDP-alpha-D-galactose
Not balanced or not checked.

The same reaction in each source database:
- BiGG GTR1_kt (Galactosyltransferase LPS core synthesis galactosyl 1 3Hep1 heptosyl 1 3 heptosyl 1 5 kdo2 lipidA): H+ + UDP C9H11N2O12P2 + Galactosyl heptosyl heptosyl kdo2 lipidA = UDPgalactose + Heptosyl heptosyl kdo2 lipidA from pseudomonas
